# Ceftobiprole
KEGG drug group DG01209

Class
- Antibacterial
- DG01710  beta-Lactam antibiotic
- DG01714  Cephalosporin skeleton group
- DG01488  Cephem
- DG01804  Oxyimino beta-lactam

Members
- D08885  Ceftobiprole (USAN/INN)
- D08886  Ceftobiprole medocaril sodium (USAN)  <US>

Comment
- ATC code: J01DI01
